# Oxyphencyclimine
KEGG compound C07851

Properties:
  Formula: C20H28N2O3
  Exact mass: 344.2100
  Mol weight: 344.45

Comment:
  Same as: D08325

Cross-references:
  CAS: 125-53-1
  PubChem: 10053
  ChEBI: 7868
  NIKKAJI: J5.375I
